Category: Peripheral membrane protein
Organism: Homo sapiens
Source: UniProt location, features

Members (628):
113, AAK1, ACADVL, ACAP2, ACHE, ACSBG2, ACY3, AGK, AHCYL1, AKAP13, AKT2, AKT3, AKTIP, ALAS1, ALAS2, ALG13, ALOX15, ALOX5, AMBP, AMER2, AMER3, ANKFY1, ANKRA2, ANOS1, ANXA1, ANXA4, AP1G2, AP4B1, AP4E1, AP4M1, AP4S1, APBB1IP, APOBR, APPBP2, APPL1, APPL2, ARAP1, ARAP3, ARHGAP15, ARHGAP17, ARHGAP21, ARHGAP27, ARHGAP5, ARMC12, ASAP2, ASPSCR1, ATAD3B, ATG12, ATG14, ATG16L1
ATG2A, ATG2B, ATG5, ATP6V0D1, ATP6V1A, ATP6V1B2, ATP6V1C1, ATP6V1D, ATP6V1E1, ATP6V1F, ATP6V1G2, ATP6V1H, ATPAF1, ATPAF2, ATXN2L, ATXN3, AUP1, AVEN, BAIAP2, BAIAP2L2, BAIAP3, BARGIN, BCL2L11, BCL2L2, BECN1, BEGAIN, BLOC1S6, BSN, BSPRY, BTK, C2CD2L, CACNB1, CADPS, CALCOCO2, CAMK1G, CAMKV, CAP1, CAP2, CASK, CATSPERZ, CAV1, CAV2, CAV3, CCDC198, CCDC88A, CCDC88B, CCDC91, CDC42EP1, CDC42EP2, CDC42EP3
CDC42EP4, CDC42EP5, CDK14, CDK5, CERK, CGAS, CHMP1A, CHMP1B, CHMP2B, CHMP4A, CHMP4B, CHMP4C, CHMP5, CHN2, CLEC16A, CLINT1, CLVS1, CLVS2, CNKSR1, CNKSR2, CNKSR3, COG3, COG5, COG6, COG7, COG8, COL6A2, CPE, CPTP, CRBN, CRIPTO3, CTNNAL1, CTSG, CUBN, CYP11A1, CYP11B1, CYP11B2, CYP1A1, CYP1A2, CYP1B1, CYP21A2, CYP26A1, CYP26B1, CYP27A1, CYP27C1, CYP2A13, CYP2A6, CYP2A7, CYP2B6, CYP2C18
CYP2C19, CYP2C8, CYP2C9, CYP2D6, CYP2E1, CYP2F1, CYP2J2, CYP2R1, CYP2S1, CYP3A43, CYP3A5, CYP3A7, CYP4A11, CYP4A22, CYP4B1, CYP4F2, CYTH1, CYTH2, CYTH3, CYTH4, DAB2IP, DAPP1, DCD, DCTN2, DCXR, DDN, DENND1A, DGKB, DGKD, DGKK, DHDDS, DIP2A, DLC1, DLG1, DLG5, DLGAP1, DLGAP2, DLGAP3, DLGAP4, DMXL2, DNAJA3, DNAJC13, DNM1L, DNM2, DOC2A, DOC2B, DOCK2, DOK7, DOP1A, DOP1B
DRP2, DYNC2H1, DYNLT2, EEA1, EPB41L5, EPN1, EPRS1, EPS15L1, ERAL1, ERC1, ERVFRD-1, ERVK-18, ERVK-19, ERVK-21, ERVK-24, ERVK-6, ERVK-8, ERVK-9, ERVW-1, ESYT1, ESYT2, ESYT3, EXOC7, FDXR, FGFBP1, FIBP, FKBP2, FLNC, FLOT1, FLOT2, G6PD, GAP43, GAPVD1, GAS2, GBF1, GCC1, GCC2, GDI2, GGA1, GGA2, GGA3, GGNBP1, GIPC1, GNAL, GNAS, GNAT1, GNPNAT1, GOLGA1, GOLGA3, GOLGA4
GOLGA8A, GOLGA8B, GOLGA8IP, GOPC, GPAM, GRAMD2A, GRAP, GRB14, GRIP1, GRIP2, GRIPAP1, GRK5, HCLS1, HERC1, HERVK, HGS, HHIP, HK1, HK2, HKDC1, HMGCLL1, HPCA, HPD, HPSE, IBTK, ICA1, INPP5D, INPPL1, INVS, JAK1, JAK2, JAK3, JAKMIP1, JPH1, JPH2, JPH3, JPH4, JUP, KANK1, KARS1, KCNIP1, KCNIP4, KIF28P, KIFC3, KRIT1, KSR1, KSR2, LANCL1, LDHB, LIN7A
LIN7B, LIN7C, LIPH, LITAFD, LRRC1, LRRK1, LRRK2, LSS, MAGED1, MAGI1, MAGI2, MAGI3, MAP2K1, MAP2K2, MAP3K13, MAP4K2, MAPKAP1, MARK1, MARK2, MARK3, MED28, MELK, MFGE8, MGLL, MICALL1, MICALL2, MOB4, MPHOSPH9, MPP7, MREG, MTARC2, MTM1, MTMR2, MTMR3, MTMR4, MTOR, MVB12A, MVB12B, MYH7B, MYLIP, MYO10, MYO19, MYO1G, MYO6, NAAA, NAPA, NAPB, NAPEPLD, NAPG, NBAS
NBEA, NCF4, NCS1, NDUFA8, NDUFB7, NDUFS5, NEDD4, NEU3, NEU4, NEURL1, NHERF1, NHERF2, NHERF4, NHS, NLRP10, NME3, NME4, NMT1, NMT2, NOS1, NPHS2, NR3C2, NSMF, NUCB2, NUP205, NUP35, NUP93, OSBP, OSBP2, OSBPL3, OSBPL6, OTULINL, P4HB, PACSIN1, PALS1, PALS2, PATJ, PCYT1A, PDCD6, PDE4A, PDE6D, PDPK1, PDPK2P, PDZK1, PEF1, PEX5L, PGCKA1, PHLDA2, PHLDA3, PHLDB2
PHLPP1, PHLPP2, PI4K2B, PI4KB, PICK1, PIK3AP1, PIK3C2G, PIK3R5, PIK3R6, PIKFYVE, PIP4K2B, PITPNM1, PITPNM2, PITPNM3, PJA2, PKMYT1, PKN1, PKP3, PKP4, PLA2G15, PLA2G2A, PLA2G2F, PLA2G4B, PLA2G4F, PLCD3, PLCD4, PLEK2, PLEKHA1, PLEKHA2, PLEKHA3, PLEKHA4, PLEKHA8, PLEKHB2, PLEKHF2, PLEKHO1, PLIN2, PNKD, PNLIPRP2, PNPT1, PON2, POTED, PPP1R14C, PPP3CA, PRKCA, PRKCB, PRKCD, PRKCG, PRKCQ, PRKCZ, PSTPIP1
PSTPIP2, PTGS1, PTGS2, PXK, RAB11FIP2, RAB11FIP3, RAB11FIP4, RAB11FIP5, RAB4A, RAB6A, RAB7A, RACK1, RALBP1, RANBP9, RAP1GAP, RAPGEF4, RASA4, RASA4B, RASGRF2, RASGRP1, RASGRP2, RBM15, RDH13, RETSAT, RFFL, RGS3, RGS6, RGS9, RIMS1, RIMS2, RINT1, RIPK2, RIPK4, RND3, RNF112, RNF34, ROCK1, ROCK2, RPH3A, RPS3, RTBDN, RUBCNL, RUFY1, S100A12, S100A8, S100A9, SAG, SAR1A, SAR1B, SBF2
SCFD1, SCG3, SCRIB, SCUBE1, SDCBP, SEC16A, SEC16B, SEC31A, SEC31B, SELENBP1, SEPHS1, SGSM1, SH2D3C, SH3BP5, SH3GL1, SH3GL2, SH3GL3, SH3GLB1, SH3KBP1, SHROOM3, SIPA1, SLC27A2, SNAP23, SNAP29, SNTB2, SNX25, SNX27, SORD, SPA17, SPAST, SPG21, SPHK1, SPRED1, SPRED3, SPRY1, SQLE, SRL, STAMBP, STK10, STOML2, STRN, STRN3, STX11, STX19, STXBP1, STXBP5, STXBP5L, STXBP6, SVEP1, SVIP
SYNRG, SYT17, SYTL3, SYTL4, SYTL5, TAB2, TAOK3, TBC1D24, TBC1D30, TEC, TEKT3, TEPSIN, THEM4, TIMM10B, TJAP1, TMT1B, TNK1, TNKS, TNKS2, TOM1, TOR1A, TPRG1L, TREX1, TRIM37, TRIP11, TSC1, TSC2, TSC22D1, TSG101, TWNK, TXK, UBB, UBC, UBE2D3, UBXN4, UBXN6, ULK2, UNC13A, UNC13B, UNC13C, UNC13D, USH1G, USO1, USP14, USP8, VAT1, VHL, VPS13A, VPS13B, VPS26A
VPS26B, VPS28, VPS29, VPS35, VPS37A, VPS37B, VPS37C, VPS37D, VPS39, VPS41, VPS45, VPS4A, VPS4B, VPS52, VPS53, VTA1, WDR81, WDR91, WIPI1, WWP1, YRDC, ZAP70, ZFYVE16, ZMYND19, ZNRF1, ZNRF2, ZPBP, ZW10